A KEGG organism pathway
Organism: Homo sapiens (human) (Eukaryotes > Animals > Mammals > Primates)

[Genes]
  AP1M2 (10053): adaptor related protein complex 1 subunit mu 2 [K12393]
  ATP6V1FP2 (101927180): V-type proton ATPase subunit F-like [K02151]
  AP3S2 (10239): adaptor related protein complex 3 subunit sigma 2 [K12399]
  TCIRG1 (10312): T cell immune regulator 1, ATPase H+ transporting V0 subunit a3 [K02154]
  RRAGB (10325): Ras related GTP binding B [K16185]
  LAMTOR5 (10542): late endosomal/lysosomal adaptor, MAPK and MTOR activator 5 [K16344]
  NPC2 (10577): NPC intracellular cholesterol transporter 2 [K13443]
  RRAGA (10670): Ras related GTP binding A [K16185]
  AP4B1 (10717): adaptor related protein complex 4 subunit beta 1 [K12401]
  CTSC (1075): cathepsin C [K01275; EC 3.4.14.1]
  AP3M2 (10947): adaptor related protein complex 3 subunit mu 2 [K12398]
  AP4S1 (11154): adaptor related protein complex 4 subunit sigma 1 [K12403]
  SLC2A6 (11182): solute carrier family 2 member 6 [K08144]
  VPS26B (112936): VPS26 retromer complex component B [K18466]
  OSBPL1A (114876): oxysterol binding protein like 1A [K20174]
  OSBPL5 (114879): oxysterol binding protein like 5 [K20464]
  OSBPL6 (114880): oxysterol binding protein like 6 [K20463]
  OSBPL7 (114881): oxysterol binding protein like 7 [K20463]
  AP2M1 (1173): adaptor related protein complex 2 subunit mu 1 [K11826]
  AP1S1 (1174): adaptor related protein complex 1 subunit sigma 1 [K12394]
  AP2S1 (1175): adaptor related protein complex 2 subunit sigma 1 [K11827]
  AP3S1 (1176): adaptor related protein complex 3 subunit sigma 1 [K12399]
  BORCS5 (118426): BLOC-1 related complex subunit 5 [K20819]
  CLCN7 (1186): chloride voltage-gated channel 7 [K05016]
  BORCS7 (119032): BLOC-1 related complex subunit 7 [K20821]
  TPP1 (1200): tripeptidyl peptidase 1 [K01279; EC 3.4.14.9]
  CLN3 (1201): CLN3 lysosomal/endosomal transmembrane protein, battenin [K12389]
  SLC36A4 (120103): solute carrier family 36 member 4 [K14209]
  CLN5 (1203): CLN5 lysosomal BMP synthase [K12390]
  CLTA (1211): clathrin light chain A [K04644]
  CLTB (1212): clathrin light chain B [K04645]
  SLC15A4 (121260): solute carrier family 15 member 4 [K14638]
  CLTC (1213): clathrin heavy chain [K04646]
  ATP6V1G3 (127124): ATPase H+ transporting V1 subunit G3 [K02152]
  ARL8A (127829): ARF like GTPase 8A [K07955]
  AP1S3 (130340): adaptor related protein complex 1 subunit sigma 3 [K12395]
  NCOA7 (135112): nuclear receptor coactivator 7 [K25442]
  HGSNAT (138050): heparan-alpha-glucosaminide N-acetyltransferase [K10532; EC 2.3.1.78]
  CTBS (1486): chitobiase [K12310; EC 3.2.1.-]
  CTNS (1497): cystinosin, lysosomal cystine transporter [K12386]
  CTSB (1508): cathepsin B [K01363; EC 3.4.22.1]
  CTSD (1509): cathepsin D [K01379; EC 3.4.23.5]
  CTSE (1510): cathepsin E [K01382; EC 3.4.23.34]
  CTSG (1511): cathepsin G [K01319; EC 3.4.21.20]
  CTSH (1512): cathepsin H [K01366; EC 3.4.22.16]
  CTSK (1513): cathepsin K [K01371; EC 3.4.22.38]
  CTSL (1514): cathepsin L [K01365; EC 3.4.22.15]
  CTSV (1515): cathepsin V [K01375; EC 3.4.22.43]
  GPR155 (151556): G protein-coupled receptor 155 [K28455]
  CTSO (1519): cathepsin O [K01374; EC 3.4.22.42]
  CTSS (1520): cathepsin S [K01368; EC 3.4.22.27]
  CTSW (1521): cathepsin W [K08569; EC 3.4.22.-]
  CTSZ (1522): cathepsin Z [K08568; EC 3.4.18.1]
  SLC38A9 (153129): solute carrier family 38 member 9 [K14995]
  SLC36A2 (153201): solute carrier family 36 member 2 [K14209]
  ATP6V0E2 (155066): ATPase H+ transporting V0 subunit e2 [K02153]
  AP2A1 (160): adaptor related protein complex 2 subunit alpha 1 [K11824]
  AP2A2 (161): adaptor related protein complex 2 subunit alpha 2 [K11824]
  AP1B1 (162): adaptor related protein complex 1 subunit beta 1 [K12392]
  AP2B1 (163): adaptor related protein complex 2 subunit beta 1 [K11825]
  AP1G1 (164): adaptor related protein complex 1 subunit gamma 1 [K12391]
  DMXL1 (1657): Dmx like 1 [K24155]
  AGA (175): aspartylglucosaminidase [K01444; EC 3.5.1.26]
  DNASE2 (1777): deoxyribonuclease 2, lysosomal [K01158; EC 3.1.22.1]
  ABCA2 (20): ATP binding cassette subfamily A member 2 [K05642]
  PIKFYVE (200576): phosphoinositide kinase, FYVE-type zinc finger containing [K00921; EC 2.7.1.150]
  SLC29A1 (2030): solute carrier family 29 member 1 (Augustine blood group) [K15014]
  CLN8 (2055): CLN8 transmembrane ER and ERGIC protein [K12360]
  SLC36A1 (206358): solute carrier family 36 member 1 [K14209]
  TPCN2 (219931): two pore segment channel 2 [K14077]
  ARSG (22901): arylsulfatase G [K12381; EC 3.1.6.-]
  GGA2 (23062): golgi associated, gamma adaptin ear containing, ARF binding protein 2 [K12404]
  GGA3 (23163): golgi associated, gamma adaptin ear containing, ARF binding protein 3 [K12404]
  VPS13A (23230): vacuolar protein sorting 13 homolog A [K19525]
  DMXL2 (23312): Dmx like 2 [K24155]
  WDR7 (23335): WD repeat domain 7 [K24738]
  VPS39 (23339): VPS39 subunit of HOPS complex [K20183]
  AP4E1 (23431): adaptor related protein complex 4 subunit epsilon 1 [K12400]
  ABCB9 (23457): ATP binding cassette subfamily B member 9 [K05656]
  ABCA5 (23461): ATP binding cassette subfamily A member 5 [K05648]
  ZFYVE26 (23503): zinc finger FYVE-type containing 26 [K19027]
  ATP6V0A2 (23545): ATPase H+ transporting V0 subunit a2 [K02154]
  HYAL4 (23553): hyaluronidase 4 [K01197; EC 3.2.1.35]
  SNAPIN (23557): SNAP associated protein [K20002]
  PLA2G15 (23659): phospholipase A2 group XV [K06129; EC 3.1.1.5]
  LAMP5 (24141): lysosomal associated membrane protein family member 5 [K28774]
  ATP6V0D2 (245972): ATPase H+ transporting V0 subunit d2 [K02146]
  ATP6V1C2 (245973): ATPase H+ transporting V1 subunit C2 [K02148]
  MTOR (2475): mechanistic target of rapamycin kinase [K07203; EC 2.7.11.1]
  FUCA1 (2517): alpha-L-fucosidase 1 [K01206; EC 3.2.1.51]
  FUCA2 (2519): alpha-L-fucosidase 2 [K01206; EC 3.2.1.51]
  GAA (2548): alpha glucosidase [K12316; EC 3.2.1.20]
  MCOLN2 (255231): mucolipin TRP cation channel 2 [K04993]
  MFSD8 (256471): major facilitator superfamily domain containing 8 [K12307]
  GALC (2581): galactosylceramidase [K01202; EC 3.2.1.46]
  GALNS (2588): galactosamine (N-acetyl)-6-sulfatase [K01132; EC 3.1.6.4]
  OSBPL3 (26031): oxysterol binding protein like 3 [K20463]
  GGA1 (26088): golgi associated, gamma adaptin ear containing, ARF binding protein 1 [K12404]
  LYSET (26175): lysosomal enzyme trafficking factor [K26747]
  BLOC1S6 (26258): biogenesis of lysosomal organelles complex 1 subunit 6 [K20188]
  GBA1 (2629): glucosylceramidase beta 1 [K01201; EC 3.2.1.45]
  BLOC1S1 (2647): biogenesis of lysosomal organelles complex 1 subunit 1 [K20185]
  SLC17A5 (26503): solute carrier family 17 member 5 [K12301]
  AP3M1 (26985): adaptor related protein complex 3 subunit mu 1 [K12398]
  VPS41 (27072): VPS41 subunit of HOPS complex [K20184]
  LAMP3 (27074): lysosomal associated membrane protein 3 [K06562]
  GLA (2717): galactosidase alpha [K01189; EC 3.2.1.22]
  GLB1 (2720): galactosidase beta 1 [K12309; EC 3.2.1.23]
  GM2A (2760): ganglioside GM2 activator [K12383]
  GNS (2799): glucosamine (N-acetyl)-6-sulfatase [K01137; EC 3.1.6.14]
  BLOC1S2 (282991): biogenesis of lysosomal organelles complex 1 subunit 2 [K16750]
  SUMF1 (285362): sulfatase modifying factor 1 [K13444; EC 1.8.3.7]
  SLC36A3 (285641): solute carrier family 36 member 3 [K14209]
  LAMTOR2 (28956): late endosomal/lysosomal adaptor, MAPK and MTOR activator 2 [K20398]
  OSTM1 (28962): osteoclastogenesis associated transmembrane protein 1 [K23863]
  GUSB (2990): glucuronidase beta [K01195; EC 3.2.1.31]
  HEXA (3073): hexosaminidase subunit alpha [K12373; EC 3.2.1.52]
  HEXB (3074): hexosaminidase subunit beta [K12373; EC 3.2.1.52]
  SLC29A2 (3177): solute carrier family 29 member 2 [K15014]
  HYAL1 (3373): hyaluronidase 1 [K01197; EC 3.2.1.35]
  IDS (3423): iduronate 2-sulfatase [K01136; EC 3.1.6.13]
  IDUA (3425): alpha-L-iduronidase [K01217; EC 3.2.1.76]
  IGF2R (3482): insulin like growth factor 2 receptor [K06564]
  BLOC1S3 (388552): biogenesis of lysosomal organelles complex 1 subunit 3 [K20186]
  LAMTOR4 (389541): late endosomal/lysosomal adaptor, MAPK and MTOR activator 4 [K20399]
  LAMP1 (3916): lysosomal associated membrane protein 1 [K06528]
  LAMP2 (3920): lysosomal associated membrane protein 2 [K06528]
  LIPA (3988): lipase A, lysosomal acid type [K01052; EC 3.1.1.13]
  M6PR (4074): mannose-6-phosphate receptor, cation dependent [K10089]
  ARSA (410): arylsulfatase A [K01134; EC 3.1.6.8]
  ARSB (411): arylsulfatase B [K01135; EC 3.1.6.12]
  MAN2B1 (4125): mannosidase alpha class 2B member 1 [K12311; EC 3.2.1.24]
  MANBA (4126): mannosidase beta [K01192; EC 3.2.1.25]
  ASAH1 (427): N-acylsphingosine amidohydrolase 1 [K12348; EC 3.5.1.23]
  MITF (4286): melanocyte inducing transcription factor [K09455]
  NAGA (4668): alpha-N-acetylgalactosaminidase [K01204; EC 3.2.1.49]
  NAGLU (4669): N-acetyl-alpha-glucosaminidase [K01205; EC 3.2.1.50]
  NEU1 (4758): neuraminidase 1 [K01186; EC 3.2.1.18]
  NPC1 (4864): NPC intracellular cholesterol transporter 1 [K12385]
  SLC11A2 (4891): solute carrier family 11 member 2 [K12347, K21398]
  OSBP (5007): oxysterol binding protein [K20456]
  ATP6V0A4 (50617): ATPase H+ transporting V0 subunit a4 [K02154]
  NAGPA (51172): N-acetylglucosamine-1-phosphodiester alpha-N-acetylglucosaminidase [K01125; EC 3.1.4.45]
  TLR7 (51284): toll like receptor 7 [K05404]
  SLC15A3 (51296): solute carrier family 15 member 3 [K14638]
  TLR8 (51311): toll like receptor 8 [K10170]
  ATP6V1D (51382): ATPase H+ transporting V1 subunit D [K02149]
  ATP6V1H (51606): ATPase H+ transporting V1 subunit H [K02144]
  VPS29 (51699): VPS29 retromer complex component [K18467]
  ATP6V1A (523): ATPase H+ transporting V1 subunit A [K02145; EC 7.1.2.2]
  ATP6V1B1 (525): ATPase H+ transporting V1 subunit B1 [K02147]
  ATP6V1B2 (526): ATPase H+ transporting V1 subunit B2 [K02147]
  ATP6V0C (527): ATPase H+ transporting V0 subunit c [K02155]
  ATP6V1C1 (528): ATPase H+ transporting V1 subunit C1 [K02148]
  ATP6V1E1 (529): ATPase H+ transporting V1 subunit E1 [K02150]
  ACP2 (53): acid phosphatase 2, lysosomal [K14410; EC 3.1.3.2]
  ATP6V0B (533): ATPase H+ transporting V0 subunit b [K03661]
  TPCN1 (53373): two pore segment channel 1 [K16896]
  ATP6V1G2 (534): ATPase H+ transporting V1 subunit G2 [K02152]
  ATP6V0A1 (535): ATPase H+ transporting V0 subunit a1 [K02154]
  ATP6AP1 (537): ATPase H+ transporting accessory protein 1 [K03662]
  ACP5 (54): acid phosphatase 5, tartrate resistant [K14379; EC 3.1.3.2]
  TLR9 (54106): toll like receptor 9 [K10161]
  CTSA (5476): cathepsin A [K13289; EC 3.4.16.5]
  BORCS6 (54785): BLOC-1 related complex subunit 6 [K20820]
  VPS13C (54832): vacuolar protein sorting 13 homolog C [K19525]
  CLN6 (54982): CLN6 transmembrane ER protein [K12359]
  LAMTOR1 (55004): late endosomal/lysosomal adaptor, MAPK and MTOR activator 1 [K20397]
  STX17 (55014): syntaxin 17 [K08491]
  ARL8B (55207): ARF like GTPase 8B [K07955]
  MCOLN3 (55283): mucolipin TRP cation channel 3 [K04994]
  SLC29A3 (55315): solute carrier family 29 member 3 [K15014]
  AP5S1 (55317): adaptor related protein complex 5 subunit sigma 1 [K19024]
  BLOC1S4 (55330): biogenesis of lysosomal organelles complex 1 subunit 4 [K08366]
  LAPTM4B (55353): lysosomal protein transmembrane 4 beta [K12387]
  PPT1 (5538): palmitoyl-protein thioesterase 1 [K01074; EC 3.1.2.22]
  VPS35 (55737): VPS35 retromer complex component [K18468]
  AP5M1 (55745): adaptor related protein complex 5 subunit mu 1 [K19023]
  VPS11 (55823): VPS11 core subunit of CORVET and HOPS complexes [K20179]
  LGMN (5641): legumain [K01369; EC 3.4.22.34]
  PSAP (5660): prosaposin [K12382]
  MCOLN1 (57192): mucolipin TRP cation channel 1 [K04992]
  RPTOR (57521): regulatory associated protein of MTOR complex 1 [K07204]
  VPS18 (57617): VPS18 core subunit of CORVET and HOPS complexes [K20181]
  MEAK7 (57707): MTOR associated protein MEAK7 [K27947]
  DNASE2B (58511): deoxyribonuclease 2 beta [K01158; EC 3.1.22.1]
  RRAGD (58528): Ras related GTP binding D [K16186]
  SORT1 (6272): sortilin 1 [K12388]
  BLOC1S5 (63915): biogenesis of lysosomal organelles complex 1 subunit 5 [K20187]
  RRAGC (64121): Ras related GTP binding C [K16186]
  MLST8 (64223): MTOR associated protein MLST8 [K08266]
  SGSH (6448): N-sulfoglucosamine sulfohydrolase [K01565; EC 3.10.1.1]
  VPS16 (64601): VPS16 core subunit of CORVET and HOPS complexes [K20180]
  DEPTOR (64798): DEP domain containing MTOR interacting protein [K20402]
  VPS33A (65082): VPS33A core subunit of CORVET and HOPS complexes [K20182]
  SLC11A1 (6556): solute carrier family 11 member 1 [K12347]
  SMPD1 (6609): sphingomyelin phosphodiesterase 1 [K12350; EC 3.1.4.12]
  SPAM1 (6677): sperm adhesion molecule 1 [K01197; EC 3.2.1.35]
  VAMP7 (6845): vesicle associated membrane protein 7 [K08515]
  TFE3 (7030): transcription factor binding to IGHM enhancer 3 [K09105]
  TLR3 (7098): toll like receptor 3 [K05401]
  BORCS8 (729991): BLOC-1 related complex subunit 8 [K20822]
  PSAPL1 (768239): prosaposin like 1 [K12382]
  LAPTM5 (7805): lysosomal protein transmembrane 5 [K12387]
  RAB7A (7879): RAB7A, member RAS oncogene family [K07897; EC 3.6.5.2]
  KXD1 (79036): KxDL motif containing 1 [K20818]
  GNPTAB (79158): N-acetylglucosamine-1-phosphate transferase subunits alpha and beta [K08239; EC 2.7.8.17]
  TFEB (7942): transcription factor EB [K15590]
  ROGDI (79641): rogdi atypical leucine zipper [K24628]
  SPG11 (80208): SPG11 vesicle trafficking associated, spatacsin [K19026]
  AP3B2 (8120): adaptor related protein complex 3 subunit beta 2 [K12397]
  CLTCL1 (8218): clathrin heavy chain like 1 [K04646]
  HYAL3 (8372): hyaluronidase 3 [K01197; EC 3.2.1.35]
  DTNBP1 (84062): dystrobrevin binding protein 1 [K20189]
  TMEM175 (84286): transmembrane protein 175 [K24915]
  AKT1S1 (84335): AKT1 substrate 1 [K16184]
  GNPTG (84572): N-acetylglucosamine-1-phosphate transferase subunit gamma [K10087]
  AP3B1 (8546): adaptor related protein complex 3 subunit beta 1 [K12397]
  LAMTOR3 (8649): late endosomal/lysosomal adaptor, MAPK and MTOR activator 3 [K04370]
  VAMP8 (8673): vesicle associated membrane protein 8 [K08512]
  HYAL2 (8692): hyaluronidase 2 [K01197; EC 3.2.1.35]
  CTSF (8722): cathepsin F [K01373; EC 3.4.22.41]
  CD164 (8763): CD164 molecule [K06546]
  AP1S2 (8905): adaptor related protein complex 1 subunit sigma 2 [K12394]
  AP1G2 (8906): adaptor related protein complex 1 subunit gamma 2 [K12391]
  AP1M1 (8907): adaptor related protein complex 1 subunit mu 1 [K12393]
  AP3D1 (8943): adaptor related protein complex 3 subunit delta 1 [K12396]
  ATP6V0E1 (8992): ATPase H+ transporting V0 subunit e1 [K02153]
  ATP6V1E2 (90423): ATPase H+ transporting V1 subunit E2 [K02150]
  AP5B1 (91056): adaptor related protein complex 5 subunit beta 1 [K19022]
  ATP6V0D1 (9114): ATPase H+ transporting V0 subunit d1 [K02146]
  AP4M1 (9179): adaptor related protein complex 4 subunit mu 1 [K12402]
  ATP6V1F (9296): ATPase H+ transporting V1 subunit F [K02151]
  SNAP29 (9342): synaptosome associated protein 29 [K08509]
  PPT2 (9374): palmitoyl-protein thioesterase 2 [K01074; EC 3.1.2.22]
  NAPSA (9476): napsin A aspartic peptidase [K08565; EC 3.4.23.-]
  SCARB2 (950): scavenger receptor class B member 2 [K12384]
  LITAF (9516): lipopolysaccharide induced TNF factor [K19363]
  ATP6V1G1 (9550): ATPase H+ transporting V1 subunit G1 [K02152]
  VPS26A (9559): VPS26 retromer complex component A [K18466]
  ENTPD4 (9583): ectonucleoside triphosphate diphosphohydrolase 4 [K12305; EC 3.6.1.6]
  CD63 (967): CD63 molecule [K06497]
  TTI1 (9675): TELO2 interacting protein 1 [K20403]
  CD68 (968): CD68 molecule [K06501]
  LAPTM4A (9741): lysosomal protein transmembrane 4 alpha [K12387]
  PLEKHM1 (9842): pleckstrin homology and RUN domain containing M1 [K23282]
  OSBPL2 (9885): oxysterol binding protein like 2 [K20174]
  TELO2 (9894): telomere maintenance 2 [K11137]
  FIG4 (9896): FIG4 phosphoinositide 5-phosphatase [K22913; EC 3.1.3.-]
  AP5Z1 (9907): adaptor related protein complex 5 subunit zeta 1 [K19025]

[Compounds on the reference map, across all species]
ATP; ADP

This pathway is Lysosome - Homo sapiens (human).
KEGG pathway hsa04142
Class: Cellular Processes > Transport and catabolism

Lysosomes are membrane-delimited organelles in animal cells serving as the cell's main digestive compartment to which all sorts of macromolecules are delivered for degradation. They contain more than 40 hydrolases in an acidic environment (pH of about 5). After synthesis in the ER, lysosomal enzymes are decorated with mannose-6-phosphate residues, which are recognized by mannose-6-phosphate receptors in the trans-Golgi network. They are packaged into clathrin-coated vesicles and are transported to late endosomes. Substances for digestion are acquired by the lysosomes via a series of processes including endocytosis, phagocytosis, and autophagy.

[Network elements]
  Lysosomal enzyme (LE) trafficking from ER-to-Golgi and retrieval of CLN8 (N02013)
  Lysosomal enzyme (LE) transport from the TGN to endosome (N02015)
  Retrieval of the lysosomal sorting receptors from the endosome (N02016): M6PR,SORT1(endosome) -- (RAB7A+CLN3+CLN5+Retromer) -> M6PR,SORT1(TGN)
  Retrieval of the lysosomal sorting receptor (CIMPR) from the endosome (N02017)
  LAMP1 transport from the endosome to the lysosome (N02018)
  GCase transport from the ER to the lysosome (N02020)
  Autophagosome-lysosome fusion (N02021): RAB7A+CLN3 == PLKHM1 == HOPS == LC3
  Autophagosome-lysosome fusion (SNARE) (N02022): RAB7A+EPG5 == VAMP8 == SNAP29 == STX17
  Recruitment of V-ATPase to lysosome (N02024)
  Lysosomal acidification (N02025)
  Transfer of cholesterol from NPC2 to NPC1 (N02026)
  Export of Cholesterol from Lysosome (N02027)
  Import of Cholesterol to Lysosome (N02028)
  Export of Ca2+ from Lysosome (N02029)
  Export of Cl- from Lysosome (N02030)
  Export of Fe2+ from Lysosome (N02031)
  Export of nucleoside from Lysosome (N02032)
  Export of sialic acid from Lysosome (N02033)
  Export of cystine from Lysosome (N02034)
  PI(3,5)P2 regulation by the PIKfyve complex (N02035)
  Prosaposin (PSAP) cleavage into saposins (N02036): PSAP -- Cathepsins -> SAPA,SAPB,SAPC,SAPD
  Cathepsin A activation of beta-galactosidase and neuraminidase (N02038)
  Saposin C stimulation of GBA (N02039)
  Saposin A stimulation of GALC (N02040)
  Saposin B stimulation of ARSA (N02041)
  Lysosomal glycogen degradation (N02042)
  SUMF1 activation of sulfatase (N02043)
  N-glycan degradation (N02044)
  PPT1 depalmitoylation of the V0A1 and facilitation V-ATPase assembly (N02045): PPT1 -> ATP6V0A1

[Drugs]
  Agalsidase alfa (USAN/INN); Alglucerase (JAN/USAN/INN); Imiglucerase (USAN/INN); Alglucosidase alfa (USAN/INN); Agalsidase beta (INN); Idursulfase (USAN/INN); Laronidase (USAN); Migalastat hydrochloride (JAN/USAN); Galsulfase (USAN/INN); Odanacatib (JAN/USAN); Velaglucerase alfa (USAN); Duvoglustat (USAN/INN); Duvoglustat hydrochloride (USAN); Taliglucerase alfa (USAN/INN); Elosulfase alfa (USAN); Sebelipase alfa (USAN); Cerliponase alfa (USAN/INN); Olipudase alfa (USAN/INN); Vestronidase alfa (USAN/INN); Velmanase alfa (USAN/INN); Idursulfase beta (INN); Pegunigalsidase alfa (USAN/INN); Avalglucosidase alfa (USAN/INN); Cipaglucosidase alfa (USAN); Pabinafusp alfa (genetical recombination) (JAN); Clervonafusp alfa (USAN/INN); Brensocatib (USAN/INN); Cebsulfase alfa (USAN/INN); Sudotaxel zendusortide (USAN/INN); Zendusortide (USAN/INN); Brensocatib hydrate (JAN); Tividenofusp alfa (USAN/INN); Atidarsagene autotemcel (USAN/INN); Verenafusp alfa (INN); Florensocatib (USAN/INN)

[Related pathways]
  Other glycan degradation; Glycosaminoglycan degradation; SNARE interactions in vesicular transport; Autophagy - animal; Endocytosis; Phagocytosis; mTOR signaling pathway; Toll-like receptor signaling pathway

[References]
  Eskelinen EL et al. At the acidic edge: emerging functions for lysosomal membrane proteins. Trends Cell Biol 13:137-45 (2003) doi:10.1016/S0962-8924(03)00005-9
  Neufeld EF. Lysosomal storage diseases. Annu Rev Biochem 60:257-80 (1991) PMID:1883197
  von Figura K and Hasilik A. Lysosomal enzymes and their receptors. Annu Rev Biochem 55:167-93 (1986) PMID:2943218
  Janvier K and Bonifacino JS. Role of the endocytic machinery in the sorting of lysosome-associated membrane proteins. Mol Biol Cell 16:4231-42 (2005) doi:10.1091/mbc.E05-03-0213
  Vergarajauregui S and Puertollano R. Mucolipidosis type IV: the importance of functional lysosomes for efficient autophagy. Autophagy 4:832-4 (2008) doi:10.4161/auto.6567
  Jaskolka MC et al. RAVE and Rabconnectin-3 Complexes as Signal Dependent Regulators of Organelle Acidification. Front Cell Dev Biol 9:698190 (2021) doi:10.3389/fcell.2021.698190
  Majdoul S and Compton AA. Lessons in self-defence: inhibition of virus entry by intrinsic immunity. Nat Rev Immunol 22:339-352 (2022) doi:10.1038/s41577-021-00626-8
  Saftig P and Klumperman J. Lysosome biogenesis and lysosomal membrane proteins: trafficking meets function. Nat Rev Mol Cell Biol 10:623-35 (2009) doi:10.1038/nrm2745
  Savini M et al. Lysosomes: Signaling Hubs for Metabolic Sensing and Longevity. Trends Cell Biol 29:876-887 (2019) doi:10.1016/j.tcb.2019.08.008
  Meyer-Schwesinger C. Lysosome function in glomerular health and disease. Cell Tissue Res 385:371-392 (2021) doi:10.1007/s00441-020-03375-7
  Allemailem KS et al. Novel Approaches of Dysregulating Lysosome Functions in Cancer Cells by Specific Drugs and Its Nanoformulations: A Smart Approach of Modern Therapeutics. Int J Nanomedicine 16:5065-5098 (2021) doi:10.2147/IJN.S321343
  Zhang W et al. GCAF(TMEM251) regulates lysosome biogenesis by activating the mannose-6-phosphate pathway. Nat Commun 13:5351 (2022) doi:10.1038/s41467-022-33025-1
  Liu Q et al. The host mannose-6-phosphate pathway and viral infection. Front Cell Infect Microbiol 14:1349221 (2024) doi:10.3389/fcimb.2024.1349221
  He Y et al. Targeting lysosomal quality control as a therapeutic strategy against aging and diseases. Med Res Rev 44:2472-2509 (2024) doi:10.1002/med.22047
  Radulovic M et al. Lysosomal membrane homeostasis and its importance in physiology and disease. Nat Rev Mol Cell Biol 27:71-87 (2026) doi:10.1038/s41580-025-00873-w
  Watson ET et al. Mechanistic insights into cargo sorting and export from the Golgi apparatus. Nat Rev Mol Cell Biol 26:940-956 (2025) doi:10.1038/s41580-025-00907-3
